A mathematical model

Component membrane
  values: V = -82.4202 millivolt, Cm = 1 microF per cm2, Vmyo = 2.584e-05 microlitre, VJSR = 1.2e-07 microlitre, VNSR = 2.098e-06 microlitre, Vss = 1.485e-09 microlitre, Acap = 0.0001534 cm2, Ko = 5400 micromolar, Nao = 140000 micromolar, Cao = 1800 micromolar, R = 8.314 joule per mole kelvin, T = 298 kelvin, F = 96.5 coulomb per millimole, stim_start = 20 millisecond, stim_end = 100000 millisecond, stim_period = 71.43 millisecond, stim_duration = 0.5 millisecond, stim_amplitude = -80 picoA per picoF
  i_stim = {stim_amplitude if time >= stim_start and time <= stim_end and time - stim_start - floor((time - stim_start) / stim_period) * stim_period <= stim_duration; otherwise 0}
  d(V)/dtime = -(i_CaL + i_pCa + i_NCX + i_Cab + i_Na + i_Nab + i_NaK + i_Kto_f + i_Kto_s + i_K1 + i_Ks + i_Kur + i_Kss + i_Kr + i_ClCa + i_stim)
Component calcium_concentration
  values: Cai = 0.115001 micromolar, Cass = 0.115001 micromolar, CaJSR = 1299.5 micromolar, CaNSR = 1299.5 micromolar, Bmax = 50 micromolar, CSQN_tot = 15000 micromolar, Kd = 0.238 micromolar, Km_CSQN = 800 micromolar
  d(Cai)/dtime = Bi * (J_leak + J_xfer - (J_up + J_trpn + (i_Cab + i_pCa - 2 * i_NCX) * Acap * Cm / (2 * Vmyo * F)))
  d(Cass)/dtime = Bss * (J_rel * VJSR / Vss - (J_xfer * Vmyo / Vss + i_CaL * Acap * Cm / (2 * Vss * F)))
  d(CaJSR)/dtime = BJSR * (J_tr - J_rel)
  d(CaNSR)/dtime = (J_up - J_leak) * Vmyo / VNSR - J_tr * VJSR / VNSR
  Bi = (1 + Bmax * Kd / (Kd + Cai)^2)^(-1)
  Bss = (1 + Bmax * Kd / (Kd + Cass)^2)^(-1)
  BJSR = (1 + CSQN_tot * Km_CSQN / (Km_CSQN + CaJSR)^2)^(-1)
Component calcium_fluxes
  values: P_ryr_const1 = 0.04 per millisecond, P_ryr_const2 = 0.1 per millisecond, o_P_RyR = 5 millivolt, d_P_RyR = 648 millivolt2, k_plus_htrpn = 0.00237 per micromolar millisecond, k_minus_htrpn = 3.2e-05 per millisecond, k_plus_ltrpn = 0.0327 per micromolar millisecond, k_minus_ltrpn = 0.0196 per millisecond, P_RyR = 0, v1 = 4.5 per millisecond, tau_tr = 20 millisecond, v2 = 1.74e-05 per millisecond, tau_xfer = 8 millisecond, v3 = 0.45 micromolar per millisecond, Km_up = 0.5 micromolar
  J_rel = v1 * (P_O1 + P_O2) * (CaJSR - Cass) * P_RyR
  J_tr = (CaNSR - CaJSR) / tau_tr
  J_xfer = (Cass - Cai) / tau_xfer
  J_leak = v2 * (CaNSR - Cai)
  J_up = v3 * Cai^2 / (Km_up^2 + Cai^2)
  J_trpn = k_plus_htrpn * Cai * (HTRPN_tot - HTRPN_Ca) + k_plus_ltrpn * Cai * (LTRPN_tot - LTRPN_Ca) - (k_minus_htrpn * HTRPN_Ca + k_minus_ltrpn * LTRPN_Ca)
  d(P_RyR)/dtime = (-P_ryr_const1) * P_RyR - P_ryr_const2 * i_CaL / i_CaL_max * exp((-(V - o_P_RyR)^2) / d_P_RyR)
Component calcium_buffering
  values: LTRPN_tot = 70 micromolar, HTRPN_tot = 140 micromolar, LTRPN_Ca = 11.2684 micromolar, HTRPN_Ca = 125.29 micromolar
  d(LTRPN_Ca)/dtime = k_plus_ltrpn * Cai * (LTRPN_tot - LTRPN_Ca) - k_minus_ltrpn * LTRPN_Ca
  d(HTRPN_Ca)/dtime = k_plus_htrpn * Cai * (HTRPN_tot - HTRPN_Ca) - k_minus_htrpn * HTRPN_Ca
Component ryanodine_receptors
  values: P_O1 = 1.49102e-05, P_O2 = 9.51726e-11, P_C2 = 0.00016774, k_plus_a = 0.006075 micromolar4 per millisecond, k_minus_a = 0.07125 per millisecond, k_plus_b = 0.00405 micromolar3 per millisecond, k_minus_b = 0.965 per millisecond, k_plus_c = 0.009 per millisecond, k_minus_c = 0.0008 per millisecond, m = 3, n = 4
  d(P_O1)/dtime = k_plus_a * Cass^n * P_C1 + k_minus_b * P_O2 + k_minus_c * P_C2 - (k_minus_a * P_O1 + k_plus_b * Cass^m * P_O1 + k_plus_c * P_O1)
  P_C1 = 1 - (P_C2 + P_O1 + P_O2)
  d(P_O2)/dtime = k_plus_b * Cass^m * P_O1 - k_minus_b * P_O2
  d(P_C2)/dtime = k_plus_c * P_O1 - k_minus_c * P_C2
Component L_type_calcium_current
  values: d3_alpha = 400 millivolt2, o4_alpha = 12 millivolt, o_Kpcf = 14.5 millivolt, c4_alpha = 0.12, c_beta = 0.05 per millisecond, b_C4I2 = 4, b_C4I3 = 4 millisecond, b_C4I1 = 4, o_beta = 12 millivolt, d1_alpha = 10 millivolt, d_Kpcf = 100 millivolt2, b_C4O = 4, d2_alpha = 10 millivolt, a_OI2 = 0.001, c1_alpha = 0.4 per millisecond, a_C21 = 4, a_I13 = 0.001, c3_alpha = 0.75, b_C43 = 2, d4_alpha = 10 millivolt2, d_beta = 13 millivolt, b_C32 = 3, b_C34 = 3, o2_alpha = 40 millivolt, c2_alpha = 0.7, b_C23 = 2, a_I2C4 = 0.002, c_Kpcf = 13 per millisecond, c_Kpcb = 0.01 millisecond, o3_alpha = 20 millivolt, o1_alpha = 12 millivolt, i_CaL_max = 7 picoA per picoF, E_CaL = 63 millivolt, g_CaL = 0.1729 milliS per microF, O = 9.30308e-19, C2 = 0.000124216, C3 = 5.78679e-09, C4 = 1.19816e-13, I1 = 4.97923e-19, I2 = 3.45847e-14, I3 = 1.85106e-14, Kpcb = 0.0005 per millisecond, Kpc_max = 0.23324 per millisecond, Kpc_half = 20 micromolar
  i_CaL = g_CaL * O * (V - E_CaL)
  d(O)/dtime = alpha * C4 + Kpcb * I1 + a_OI2 * (alpha * I2 - Kpcf * O) - (b_C4O * beta * O + gamma * O)
  C1 = 1 - (O + C2 + C3 + C4 + I1 + I2 + I3)
  d(C2)/dtime = a_C21 * alpha * C1 + b_C23 * beta * C3 - (beta * C2 + b_C32 * alpha * C2)
  d(C3)/dtime = b_C32 * alpha * C2 + b_C34 * beta * C4 - (b_C23 * beta * C3 + b_C43 * alpha * C3)
  d(C4)/dtime = b_C43 * alpha * C3 + b_C4O * beta * O + c_Kpcb * (b_C4I1 * Kpcb * beta * I1 - alpha * gamma * C4) + a_I2C4 * (b_C4I2 * beta * I2 - Kpcf * C4) + b_C4I3 * beta * Kpcb * I3 - (b_C34 * beta * C4 + alpha * C4 + 1 * gamma * Kpcf * C4)
  d(I1)/dtime = gamma * O + a_I13 * (alpha * I3 - Kpcf * I1) + c_Kpcb * (alpha * gamma * C4 - b_C4I1 * beta * Kpcf * I1) - Kpcb * I1
  d(I2)/dtime = a_OI2 * (Kpcf * O - alpha * I2) + Kpcb * I3 + a_I2C4 * (Kpcf * C4 - b_C4I2 * beta * I2) - gamma * I2
  d(I3)/dtime = a_I13 * (Kpcf * I1 - alpha * I3) + gamma * I2 + 1 * gamma * Kpcf * C4 - (b_C4I3 * beta * Kpcb * I3 + Kpcb * I3)
  alpha = c1_alpha * exp((V + o1_alpha) / d1_alpha) * (1 + c2_alpha * exp((-(V + o2_alpha)^2) / d4_alpha) - c3_alpha * exp((-(V + o3_alpha)^2) / d3_alpha)) / (1 + c4_alpha * exp((V + o4_alpha) / d2_alpha))
  beta = c_beta * exp((-(V + o_beta)) / d_beta)
  gamma = Kpc_max * Cass / (Kpc_half + Cass)
  Kpcf = c_Kpcf * (1 - exp((-(V + o_Kpcf)^2) / d_Kpcf))
Component calcium_pump_current
  values: i_pCa_max = 1 picoA per picoF, Km_pCa = 0.5 micromolar
  i_pCa = i_pCa_max * Cai^2 / (Km_pCa^2 + Cai^2)
Component sodium_calcium_exchange_current
  values: k_NaCa = 292.8 picoA per picoF, K_mNa = 87500 micromolar, K_mCa = 1380 micromolar, k_sat = 0.1, eta = 0.35
  i_NCX = k_NaCa * 1 / (K_mNa^3 + Nao^3) * 1 / (K_mCa + Cao) * 1 / (1 + k_sat * exp((eta - 1) * V * F / (R * T))) * (exp(eta * V * F / (R * T)) * Nai^3 * Cao - exp((eta - 1) * V * F / (R * T)) * Nao^3 * Cai)
Component calcium_background_current
  values: g_Cab = 0.000367 milliS per microF
  i_Cab = g_Cab * (V - E_CaN)
  E_CaN = R * T / (2 * F) * ln(Cao / Cai)
Component sodium_concentration
  values: Nai = 14237.1 micromolar
  d(Nai)/dtime = (-(i_Na + i_Nab + 3 * i_NaK + 3 * i_NCX)) * Acap * Cm / (Vmyo * F)
Component fast_sodium_current
  values: cd2_Na13 = 0.25, cd2_Na12 = 0.23, cd2_Na11 = 0.2, db_Na11 = 20.3 millivolt, od_Na2 = 0.393956, o_Na12 = 2.5 millivolt, o_Na11 = 2.5 millivolt, da_Na4 = 1000, da_Na5 = 95000, c_Na11 = 3.802 per millisecond, o_Na1 = 2.5 millivolt, ob_Na3 = 0.0084 per millisecond, o_Na3 = 7.5 millivolt, o_Na2 = 7 millivolt, d_Na3 = 7.7 millivolt, c_alpha_Na3 = 7e-07 per millisecond, cd1_Na2 = 0.188495, cb_Na12 = 0.2 per millisecond, cb_Na13 = 0.22 per millisecond, cb_Na11 = 0.1917 per millisecond, cd_Na = 0.1027, da_Na2 = 16.6 millivolt, da_1Na12 = 15 millivolt, da_1Na13 = 12 millivolt, da_1Na11 = 17 millivolt, cb_Na3 = 2e-05 per millivolt millisecond, da_2Na11 = 150 millivolt, db_Na3 = 50, g_Na = 13 milliS per microF, O_Na = 7.13483e-07, C_Na1 = 0.000279132, C_Na2 = 0.020752, I1_Na = 6.73345e-07, I2_Na = 1.55787e-09, IF_Na = 0.000153176, IC_Na2 = 0.0113879, IC_Na3 = 0.34278
  i_Na = g_Na * O_Na * (V - E_Na)
  E_Na = R * T / F * ln((0.9 * Nao + 0.1 * Ko) / (0.9 * Nai + 0.1 * Ki))
  C_Na3 = 1 - (O_Na + C_Na1 + C_Na2 + IF_Na + I1_Na + I2_Na + IC_Na2 + IC_Na3)
  d(C_Na2)/dtime = alpha_Na11 * C_Na3 + beta_Na12 * C_Na1 + alpha_Na3 * IC_Na2 - (beta_Na11 * C_Na2 + alpha_Na12 * C_Na2 + beta_Na3 * C_Na2)
  d(C_Na1)/dtime = alpha_Na12 * C_Na2 + beta_Na13 * O_Na + alpha_Na3 * IF_Na - (beta_Na12 * C_Na1 + alpha_Na13 * C_Na1 + beta_Na3 * C_Na1)
  d(O_Na)/dtime = alpha_Na13 * C_Na1 + beta_Na2 * IF_Na - (beta_Na13 * O_Na + alpha_Na2 * O_Na)
  d(IF_Na)/dtime = alpha_Na2 * O_Na + beta_Na3 * C_Na1 + beta_Na4 * I1_Na + alpha_Na12 * IC_Na2 - (beta_Na2 * IF_Na + alpha_Na3 * IF_Na + alpha_Na4 * IF_Na + beta_Na12 * IF_Na)
  d(I1_Na)/dtime = alpha_Na4 * IF_Na + beta_Na5 * I2_Na - (beta_Na4 * I1_Na + alpha_Na5 * I1_Na)
  d(I2_Na)/dtime = alpha_Na5 * I1_Na - beta_Na5 * I2_Na
  d(IC_Na2)/dtime = alpha_Na11 * IC_Na3 + beta_Na12 * IF_Na + beta_Na3 * C_Na2 - (beta_Na11 * IC_Na2 + alpha_Na12 * IC_Na2 + alpha_Na3 * IC_Na2)
  d(IC_Na3)/dtime = beta_Na11 * IC_Na2 + beta_Na3 * C_Na3 - (alpha_Na11 * IC_Na3 + alpha_Na3 * IC_Na3)
  alpha_Na11 = c_Na11 / (cd_Na * exp((-(V + o_Na1)) / da_1Na11) + cd2_Na11 * exp((-(V + o_Na1)) / da_2Na11))
  alpha_Na12 = c_Na11 / (cd_Na * exp((-(V + o_Na1)) / da_1Na12) + cd2_Na12 * exp((-(V + o_Na1)) / da_2Na11))
  alpha_Na13 = c_Na11 / (cd_Na * exp((-(V + o_Na1)) / da_1Na13) + cd2_Na13 * exp((-(V + o_Na1)) / da_2Na11))
  beta_Na11 = cb_Na11 * exp((-(V + o_Na11)) / db_Na11)
  beta_Na12 = cb_Na12 * exp((-(V - o_Na12)) / db_Na11)
  beta_Na13 = cb_Na13 * exp((-(V - o_Na3)) / db_Na11)
  alpha_Na3 = c_alpha_Na3 * exp((-(V + o_Na2)) / d_Na3)
  beta_Na3 = ob_Na3 + cb_Na3 * (V + o_Na2)
  alpha_Na2 = 1 / (cd1_Na2 * exp((-(V + o_Na2)) / da_Na2) + od_Na2)
  beta_Na2 = alpha_Na13 * alpha_Na2 * alpha_Na3 / (beta_Na13 * beta_Na3)
  alpha_Na4 = alpha_Na2 / da_Na4
  beta_Na4 = alpha_Na3
  alpha_Na5 = alpha_Na2 / da_Na5
  beta_Na5 = alpha_Na3 / db_Na3
Component sodium_background_current
  values: g_Nab = 0.0026 milliS per microF
  i_Nab = g_Nab * (V - E_Na)
Component potassium_concentration
  values: Ki = 143720 micromolar
  d(Ki)/dtime = (-(i_Kto_f + i_Kto_s + i_K1 + i_Ks + i_Kss + i_Kur + i_Kr - 2 * i_NaK)) * Acap * Cm / (Vmyo * F)
Component fast_transient_outward_K_I
  values: d2_alpha_i_tof = 7 millivolt, o_alpha_a = 30 millivolt, c_beta_i_tof = 0.00095 per millisecond, o_beta_i_tof = 33.5 millivolt, c_beta_a = 0.3956 per millisecond, e_alpha_a = 0.03577 per millivolt, o2_alpha_i_tof = 33.5 millivolt, o1_alpha_i_tof = 13.5 millivolt, d1_alpha_i_tof = 7 millivolt, c_alpha_a = 0.18064 per millisecond, cd_beta_i_tof = 0.051335, c_alpha_i_tof = 0.000152 per millisecond, o_beta_a = 30 millivolt, cd_alpha_i_tof = 0.0067083, d_beta_i_tof = 7 millivolt, e_beta_a = 0.06237 per millivolt, g_Kto_f = 0.4067 milliS per microF, ato_f = 0.00265563, ito_f = 0.999977
  i_Kto_f = g_Kto_f * ato_f^3 * ito_f * (V - E_K)
  E_K = R * T / F * ln(Ko / Ki)
  d(ato_f)/dtime = alpha_a * (1 - ato_f) - beta_a * ato_f
  d(ito_f)/dtime = alpha_i * (1 - ito_f) - beta_i * ito_f
  alpha_a = c_alpha_a * exp(e_alpha_a * (V + o_alpha_a))
  beta_a = c_beta_a * exp((-e_beta_a) * (V + o_beta_a))
  alpha_i = c_alpha_i_tof * exp((-(V + o1_alpha_i_tof)) / d2_alpha_i_tof) / (cd_alpha_i_tof * exp((-(V + o2_alpha_i_tof)) / d1_alpha_i_tof) + 1)
  beta_i = c_beta_i_tof * exp((V + o_beta_i_tof) / d_beta_i_tof) / (cd_beta_i_tof * exp((V + o_beta_i_tof) / d_beta_i_tof) + 1)
Component slow_transient_outward_K_I
  values: d_tau_ti_s = 5.7 millivolt, c_tau_ti_s = 1050 millisecond, o_tau_ti = 45.2 millivolt, o1_tau_ta_s = 2.058 millisecond, o_iss = 45.2 millivolt, c_tau_ta_s = 0.493 millisecond, o_ass = 22.5 millivolt, o0_tau_ti_S = 270 millisecond, e_tau_ta_s = 0.0629 per millivolt, d_ass = 7.7 millivolt, d_iss = 5.7 millivolt, g_Kto_s = 0 milliS per microF, ato_s = 0.000417069, ito_s = 0.998543
  i_Kto_s = g_Kto_s * ato_s * ito_s * (V - E_K)
  d(ato_s)/dtime = (ass - ato_s) / tau_ta_s
  d(ito_s)/dtime = (iss - ito_s) / tau_ti_s
  ass = 1 / (1 + exp((-(V + o_ass)) / d_ass))
  iss = 1 / (1 + exp((V + o_iss) / d_iss))
  tau_ta_s = c_tau_ta_s * exp((-e_tau_ta_s) * V) + o1_tau_ta_s
  tau_ti_s = o0_tau_ti_S + c_tau_ti_s / (1 + exp((V + o_tau_ti) / d_tau_ti_s))
Component time_independent_K_I
  values: g_K1 = 0.2938 milliS per microF, ce_K1 = 0.0896 per millivolt, o_Ko = 210 micromolar
  i_K1 = g_K1 * Ko / (Ko + o_Ko) * (V - E_K) / (1 + exp(ce_K1 * (V - E_K)))
Component slow_delayed_rectifier_K_I
  values: ce_beta_n = 0.038 per millivolt, c_beta_n = 9.53333e-05 per millisecond, ce_alpha_n = 0.128 per millivolt, c_alpha_n = 4.81333e-06 per millivolt millisecond, o_beta_n = 26.5 millivolt, g_Ks = 0.00575 milliS per microF, nKs = 0.000262753
  i_Ks = g_Ks * nKs^2 * (V - E_K)
  d(nKs)/dtime = alpha_n * (1 - nKs) - beta_n * nKs
  alpha_n = c_alpha_n * (V + o_beta_n) / (1 - exp((-ce_alpha_n) * (V + o_beta_n)))
  beta_n = c_beta_n * exp((-ce_beta_n) * (V + o_beta_n))
Component ultra_rapidly_activating_delayed_rectifier_K_I
  values: e_tau_aur = 0.0629 per millivolt, o_tau_aur = 2.058 millisecond, c_tau_iur = 170 millisecond, d_tau_iur = 5.7 millivolt, tau_i_const = 1200 millisecond, o_tau_iur = 45.2 millivolt, c_tau_aur = 0.493 millisecond, g_Kur = 0.16 milliS per microF, aur = 0.000417069, iur = 0.998543
  i_Kur = g_Kur * aur * iur * (V - E_K)
  d(aur)/dtime = (ass - aur) / tau_aur
  d(iur)/dtime = (iss - iur) / tau_iur
  tau_aur = c_tau_aur * exp((-e_tau_aur) * V) + o_tau_aur
  tau_iur = tau_i_const - c_tau_iur / (1 + exp((V + o_tau_iur) / d_tau_iur))
Component non_inactivating_steady_state_K_I
  values: o2_tau_Kss = 13.17 millisecond, e_tau_Kss = 0.0862 per millivolt, c_tau_Kss = 39.3 millisecond, g_Kss = 0.05 milliS per microF, aKss = 0.000417069, iKss = 1
  i_Kss = g_Kss * aKss * iKss * (V - E_K)
  d(aKss)/dtime = (ass - aKss) / tau_Kss
  tau_Kss = c_tau_Kss * exp((-e_tau_Kss) * V) + o2_tau_Kss
Component rapid_delayed_rectifier_K_I
  values: c_beta_i = 0.006497 per millisecond, e_alpha_i = 0.023391 per millivolt, c_alpha_a1 = 0.013733 per millisecond, c_alpha_a0 = 0.022348 per millisecond, c_alpha_i = 0.090821 per millisecond, e_alpha_a1 = 0.038198 per millivolt, o_beta_i = 5 millivolt, e_beta_a0 = 0.0631 per millivolt, e_beta_a1 = 0.04178 per millivolt, o_alpha_i = 5 millivolt, e_alpha_a0 = 0.01176 per millivolt, c_beta_a0 = 0.047002 per millisecond, c_beta_a1 = 6.89e-05 per millisecond, e_beta_i = 0.03268 per millivolt, g_Kr = 0.078 milliS per microF, O_K = 0.000175298, C_K1 = 0.000992513, C_K2 = 0.000641229, I_K = 3.19129e-05, kb = 0.036778 per millisecond, kf = 0.023761 per millisecond
  i_Kr = g_Kr * O_K * (V - R * T / F * ln((0.98 * Ko + 0.02 * Nao) / (0.98 * Ki + 0.02 * Nai)))
  C_K0 = 1 - (C_K1 + C_K2 + O_K + I_K)
  d(C_K2)/dtime = kf * C_K1 + beta_a1 * O_K - (kb * C_K2 + alpha_a1 * C_K2)
  d(C_K1)/dtime = alpha_a0 * C_K0 + kb * C_K2 - (beta_a0 * C_K1 + kf * C_K1)
  d(O_K)/dtime = alpha_a1 * C_K2 + beta_i * I_K - (beta_a1 * O_K + alpha_i * O_K)
  d(I_K)/dtime = alpha_i * O_K - beta_i * I_K
  alpha_a0 = c_alpha_a0 * exp(e_alpha_a0 * V)
  beta_a0 = c_beta_a0 * exp((-e_beta_a0) * V)
  alpha_a1 = c_alpha_a1 * exp(e_alpha_a1 * V)
  beta_a1 = c_beta_a1 * exp((-e_beta_a1) * V)
  alpha_i = c_alpha_i * exp(e_alpha_i * (V + o_alpha_i))
  beta_i = c_beta_i * exp((-e_beta_i) * (V + o_beta_i))
Component sodium_potassium_pump_current
  values: cd_sigma = 7, e_f_NaK = 0.1, cd2_f_NaK = 0.0365, e_i_NaK = 1.5, cd1_f_NaK = 0.1245, d_sigma = 67300 micromolar, i_NaK_max = 0.88 picoA per picoF, Km_Nai = 21000 micromolar, Km_Ko = 1500 micromolar
  i_NaK = i_NaK_max * f_NaK * 1 / (1 + (Km_Nai / Nai)^e_i_NaK) * Ko / (Ko + Km_Ko)
  f_NaK = 1 / (1 + cd1_f_NaK * exp((-e_f_NaK) * V * F / (R * T)) + cd2_f_NaK * sigma * exp((-V) * F / (R * T)))
  sigma = 1 / cd_sigma * (exp(Nao / d_sigma) - 1)
Component calcium_activated_chloride_current
  values: c_ClCa = 0.2, o_ClCa = 46.7 millivolt, d_ClCa = 7.8 millivolt, g_ClCa = 10 milliS per microF, E_Cl = -40 millivolt, Km_Cl = 10 micromolar
  i_ClCa = g_ClCa * O_ClCa * Cai / (Cai + Km_Cl) * (V - E_Cl)
  O_ClCa = c_ClCa / (1 + exp((-(V - o_ClCa)) / d_ClCa))

This is Computer model of action potential of mouse ventricular myocytes (CellML model, repository jonovik/cgptoolbox).

Publication: PMID 15142845

This CellML model runs in both OpenCell and COR to reproduce the the action potential traces from Figure 16 of the publication. This model represents the APICAL CELL variant as described in Bondarenko et al.'s 2004 paper.
ABSTRACT: We have developed a mathematical model of the mouse ventricular myocyte action potential (AP) from voltage-clamp data of the underlying currents and Ca2+ transients. Wherever possible, we used Markov models to represent the molecular structure and function of ion channels. The model includes detailed intracellular Ca2+ dynamics, with simulations of localized events such as sarcoplasmic Ca2+ release into a small intracellular volume bounded by the sarcolemma and sarcoplasmic reticulum. Transporter-mediated Ca2+ fluxes from the bulk cytosol are closely matched to the experimentally reported values and predict stimulation rate-dependent changes in Ca2+ transients. Our model reproduces the properties of cardiac myocytes from two different regions of the heart: the apex and the septum. The septum has a relatively prolonged AP, which reflects a relatively small contribution from the rapid transient outward K+ current in the septum. The attribution of putative molecular bases for several of the component currents enables our mouse model to be used to simulate the behavior of genetically modified transgenic mice.
The original paper reference is cited below:
Computer model of action potential of mouse ventricular myocytes, Vladimir E. Bondarenko, Gyula P. Szigeti, Glenna C. L. Bett, Song-Jung Kim, and Randall L. Rasmusson, 2004, American Journal of Physiology, 287, H1378-H1403. PubMed ID: 15142845